OGFR (opioid growth factor receptor)
Signalling relations curated in SPIKE. Organism: Homo sapiens.

Upstream: ATR regulates (effect not stated) OGFR by phosphorylation. Stokes et al (Comb Lab) [Stokes 2007, PMID 18077418]
Upstream: ATM regulates (effect not stated) OGFR by phosphorylation [Matsuoka 2007, PMID 17525332]
Interacts with: GSTK1 (Y2H) [PMID 17145710]